Reaction: Bergaptol <=> 5,8-Dihydroxypsoralen
KEGG reaction R12888

[Equation]
Bergaptol <=> 5,8-Dihydroxypsoralen

[Compounds]
- Bergaptol (C00758, C11H6O4)
- 5,8-Dihydroxypsoralen (C22444, C11H6O5)

[Pathways]
- Biosynthesis of various plant secondary metabolites (map00999)

[Comment]
- unclear reaction

[References]
- Hehmann M et al. Furanocoumarin biosynthesis in Ammi majus L. Cloning of bergaptol O-methyltransferase. Eur J Biochem 271:932-40 (2004) PMID:15009205
